Foxm1 in spinal cord differentiation and regeneration X.tropicalis
Organism: Xenopus tropicalis
Type: Gene Ontology causal activity model

Activities in causal order:
1. activity of foxm1 [mutant phenotype: PMID 34427977]
   is causally upstream of or within, positive effect (+) step 2 (cell differentiation in spinal cord) [mutant phenotype: PMID 34427977]
2. cell differentiation in spinal cord
   part of: neural tissue regeneration (occurs in tail) [PMID 34427977]

Gene products: foxm1